Main nucleophilic reactive atoms of DNA bases for electrophilic reactive metabolites in SN2 reactions
State-of-the-Art Metabolic Toxicity Screening and Pathway Evaluation. Eli G. Hvastkovs, et al. Anal Chem. ;88(9):4584-4599. PMC4862375, Figure 6

Main nucleophilic reactive atoms of DNA bases for electrophilic reactive metabolites in SN2 reactions. Dark arrows represent the most reactive sites; thinner arrows represent additional reactive sites that may still lead to major nucleobase adducts depending on the properties of the electrophile.
